Left side:
- pentalenene: CHEBI:17251; formula C15H24, charge 0; SMILES CC1=C[C@@H]2CC(C)(C)C[C@@]23[C@H](C)CC[C@@H]13
- O2 [dioxygen]: CHEBI:15379; formula O2, charge 0; SMILES O=O
- 2 x reduced [2Fe-2S]-[ferredoxin]: GENERIC:10001; reactive part [2Fe-2S](1+) (CHEBI:33738)
- 2 x H(+) [hydron]: CHEBI:15378; formula H, charge 1; SMILES [H+]
Right side:
- pentalen-13-ol: CHEBI:63243; formula C15H24O, charge 0; SMILES C[C@@H]1CC[C@H]2C(CO)=C[C@@H]3CC(C)(C)C[C@@]132
- H2O [water]: CHEBI:15377; formula H2O, charge 0; SMILES O
- 2 x oxidized [2Fe-2S]-[ferredoxin]: GENERIC:10000; reactive part [2Fe-2S](2+) (CHEBI:33737)
Reaction SMILES (left to right): [H][C@@]12CC[C@@H](C)[C@@]13CC(C)(C)C[C@@]3([H])C=C2C.S1[Fe]S[Fe+]1.S1[Fe]S[Fe+]1.O=O.[H+].[H+]>>[H][C@@]12CC[C@@H](C)[C@@]13CC(C)(C)C[C@@]3([H])C=C2CO.S1[Fe+]S[Fe+]1.S1[Fe+]S[Fe+]1.[H]O[H]
Status: approved, chemically balanced.

Literature: PMID:17017767

These participants make up RHEA:31703: pentalenene + 2 reduced [2Fe-2S]-[ferredoxin] + O2 + 2 H(+) = pentalen-13-ol + 2 oxidized [2Fe-2S]-[ferredoxin] + H2O
Cross-references: MetaCyc RXN-12649; KEGG R09812
Comment: RHEA:31703 part of RHEA:31699.
